MNXR97164: CDP-diacylglycerol synthetase (n-C18 3)

Reaction: CTP (MNXM1103718) + 1,2-dioctadec-6-9-12-trienoyl-sn-glycerol 3-phosphate (MNXM147352) = diphosphate (MNXM11) + CDP-1,2-dioctadec-6-9-12-trienoylglycerol (MNXM148135)
Not balanced or not checked.
Compounds:
- CTP (MNXM1103718; chebi:37563), C9H12N3O14P3, charge -4, SMILES NC1=NC(=O)N([C@@H]2O[C@H](COP(=O)([O-])OP(=O)([O-])OP(=O)([O-])[O-])[C@@H](O)[C@H]2O)C=C1
- 1,2-dioctadec-6-9-12-trienoyl-sn-glycerol 3-phosphate (MNXM147352; biggM:pa183_6_9_12)
- diphosphate (MNXM11; chebi:33019), HO7P2, charge -3, SMILES [H]OP(=O)([O-])OP(=O)([O-])[O-]
- CDP-1,2-dioctadec-6-9-12-trienoylglycerol (MNXM148135; biggM:cdpdodec6912eg)

The same reaction in each source database:
- BiGG DASYN183_6_9_12 (CDP-diacylglycerol synthetase (n-C18 3)): Diphosphate + CDP-1,2-dioctadec-6-9-12-trienoylglycerol = CTP C9H12N3O14P3 + H+ + 1,2-dioctadec-6-9-12-trienoyl-sn-glycerol 3-phosphate
